Curated chemical-gene interactions, Comparative Toxicogenomics Database (part 6 of 10)
Organism: Homo sapiens

- [the compound co-treated with 4-(5-benzo(1,3)dioxol-5-yl-4-pyridin-2-yl-1H-imidazol-2-yl)benzamide co-treated with FGF2 protein] results in decreased expression of PYCR2 protein (PMID 37664457)
- [the compound co-treated with 4-(5-benzo(1,3)dioxol-5-yl-4-pyridin-2-yl-1H-imidazol-2-yl)benzamide co-treated with FGF2 protein] results in decreased expression of RAB34 protein (PMID 37664457)
- [the compound co-treated with 4-(5-benzo(1,3)dioxol-5-yl-4-pyridin-2-yl-1H-imidazol-2-yl)benzamide co-treated with FGF2 protein] results in decreased expression of RACK1 protein (PMID 37664457)
- [the compound co-treated with 4-(5-benzo(1,3)dioxol-5-yl-4-pyridin-2-yl-1H-imidazol-2-yl)benzamide co-treated with FGF2 protein] results in decreased expression of RANGAP1 protein (PMID 37664457)
- [the compound co-treated with 4-(5-benzo(1,3)dioxol-5-yl-4-pyridin-2-yl-1H-imidazol-2-yl)benzamide co-treated with FGF2 protein] results in decreased expression of RBBP5 protein (PMID 37664457)
- [the compound co-treated with 4-(5-benzo(1,3)dioxol-5-yl-4-pyridin-2-yl-1H-imidazol-2-yl)benzamide co-treated with FGF2 protein] results in decreased expression of RBPMS2 protein (PMID 37664457)
- [the compound co-treated with 4-(5-benzo(1,3)dioxol-5-yl-4-pyridin-2-yl-1H-imidazol-2-yl)benzamide co-treated with FGF2 protein] results in decreased expression of RBPMS protein (PMID 37664457)
- [the compound co-treated with 4-(5-benzo(1,3)dioxol-5-yl-4-pyridin-2-yl-1H-imidazol-2-yl)benzamide co-treated with FGF2 protein] results in decreased expression of RCC2 protein (PMID 37664457)
- [the compound co-treated with 4-(5-benzo(1,3)dioxol-5-yl-4-pyridin-2-yl-1H-imidazol-2-yl)benzamide co-treated with FGF2 protein] results in decreased expression of RDH11 protein (PMID 37664457)
- [the compound co-treated with 4-(5-benzo(1,3)dioxol-5-yl-4-pyridin-2-yl-1H-imidazol-2-yl)benzamide co-treated with FGF2 protein] results in decreased expression of REXO2 protein (PMID 37664457)
- [the compound co-treated with 4-(5-benzo(1,3)dioxol-5-yl-4-pyridin-2-yl-1H-imidazol-2-yl)benzamide co-treated with FGF2 protein] results in decreased expression of RIF1 protein (PMID 37664457)
- [the compound co-treated with 4-(5-benzo(1,3)dioxol-5-yl-4-pyridin-2-yl-1H-imidazol-2-yl)benzamide co-treated with FGF2 protein] results in decreased expression of RNF114 protein (PMID 37664457)
- [the compound co-treated with 4-(5-benzo(1,3)dioxol-5-yl-4-pyridin-2-yl-1H-imidazol-2-yl)benzamide co-treated with FGF2 protein] results in decreased expression of RPL10A protein (PMID 37664457)
- [the compound co-treated with 4-(5-benzo(1,3)dioxol-5-yl-4-pyridin-2-yl-1H-imidazol-2-yl)benzamide co-treated with FGF2 protein] results in decreased expression of RPL11 protein (PMID 37664457)
- [the compound co-treated with 4-(5-benzo(1,3)dioxol-5-yl-4-pyridin-2-yl-1H-imidazol-2-yl)benzamide co-treated with FGF2 protein] results in decreased expression of RPL12 protein (PMID 37664457)
- [the compound co-treated with 4-(5-benzo(1,3)dioxol-5-yl-4-pyridin-2-yl-1H-imidazol-2-yl)benzamide co-treated with FGF2 protein] results in decreased expression of RPL13 protein (PMID 37664457)
- [the compound co-treated with 4-(5-benzo(1,3)dioxol-5-yl-4-pyridin-2-yl-1H-imidazol-2-yl)benzamide co-treated with FGF2 protein] results in decreased expression of RPL14 protein (PMID 37664457)
- [the compound co-treated with 4-(5-benzo(1,3)dioxol-5-yl-4-pyridin-2-yl-1H-imidazol-2-yl)benzamide co-treated with FGF2 protein] results in decreased expression of RPL15 protein (PMID 37664457)
- [the compound co-treated with 4-(5-benzo(1,3)dioxol-5-yl-4-pyridin-2-yl-1H-imidazol-2-yl)benzamide co-treated with FGF2 protein] results in decreased expression of RPL17 protein (PMID 37664457)
- [the compound co-treated with 4-(5-benzo(1,3)dioxol-5-yl-4-pyridin-2-yl-1H-imidazol-2-yl)benzamide co-treated with FGF2 protein] results in decreased expression of RPL18A protein (PMID 37664457)
- [the compound co-treated with 4-(5-benzo(1,3)dioxol-5-yl-4-pyridin-2-yl-1H-imidazol-2-yl)benzamide co-treated with FGF2 protein] results in decreased expression of RPL18 protein (PMID 37664457)
- [the compound co-treated with 4-(5-benzo(1,3)dioxol-5-yl-4-pyridin-2-yl-1H-imidazol-2-yl)benzamide co-treated with FGF2 protein] results in decreased expression of RPL19 protein (PMID 37664457)
- [the compound co-treated with 4-(5-benzo(1,3)dioxol-5-yl-4-pyridin-2-yl-1H-imidazol-2-yl)benzamide co-treated with FGF2 protein] results in decreased expression of RPL21 protein (PMID 37664457)
- [the compound co-treated with 4-(5-benzo(1,3)dioxol-5-yl-4-pyridin-2-yl-1H-imidazol-2-yl)benzamide co-treated with FGF2 protein] results in decreased expression of RPL22 protein (PMID 37664457)
- [the compound co-treated with 4-(5-benzo(1,3)dioxol-5-yl-4-pyridin-2-yl-1H-imidazol-2-yl)benzamide co-treated with FGF2 protein] results in decreased expression of RPL23A protein (PMID 37664457)
- [the compound co-treated with 4-(5-benzo(1,3)dioxol-5-yl-4-pyridin-2-yl-1H-imidazol-2-yl)benzamide co-treated with FGF2 protein] results in decreased expression of RPL23 protein (PMID 37664457)
- [the compound co-treated with 4-(5-benzo(1,3)dioxol-5-yl-4-pyridin-2-yl-1H-imidazol-2-yl)benzamide co-treated with FGF2 protein] results in decreased expression of RPL24 protein (PMID 37664457)
- [the compound co-treated with 4-(5-benzo(1,3)dioxol-5-yl-4-pyridin-2-yl-1H-imidazol-2-yl)benzamide co-treated with FGF2 protein] results in decreased expression of RPL26 protein (PMID 37664457)
- [the compound co-treated with 4-(5-benzo(1,3)dioxol-5-yl-4-pyridin-2-yl-1H-imidazol-2-yl)benzamide co-treated with FGF2 protein] results in decreased expression of RPL27A protein (PMID 37664457)
- [the compound co-treated with 4-(5-benzo(1,3)dioxol-5-yl-4-pyridin-2-yl-1H-imidazol-2-yl)benzamide co-treated with FGF2 protein] results in decreased expression of RPL27 protein (PMID 37664457)
- [the compound co-treated with 4-(5-benzo(1,3)dioxol-5-yl-4-pyridin-2-yl-1H-imidazol-2-yl)benzamide co-treated with FGF2 protein] results in decreased expression of RPL28 protein (PMID 37664457)
- [the compound co-treated with 4-(5-benzo(1,3)dioxol-5-yl-4-pyridin-2-yl-1H-imidazol-2-yl)benzamide co-treated with FGF2 protein] results in decreased expression of RPL29 protein (PMID 37664457)
- [the compound co-treated with 4-(5-benzo(1,3)dioxol-5-yl-4-pyridin-2-yl-1H-imidazol-2-yl)benzamide co-treated with FGF2 protein] results in decreased expression of RPL30 protein (PMID 37664457)
- [the compound co-treated with 4-(5-benzo(1,3)dioxol-5-yl-4-pyridin-2-yl-1H-imidazol-2-yl)benzamide co-treated with FGF2 protein] results in decreased expression of RPL31 protein (PMID 37664457)
- [the compound co-treated with 4-(5-benzo(1,3)dioxol-5-yl-4-pyridin-2-yl-1H-imidazol-2-yl)benzamide co-treated with FGF2 protein] results in decreased expression of RPL32 protein (PMID 37664457)
- [the compound co-treated with 4-(5-benzo(1,3)dioxol-5-yl-4-pyridin-2-yl-1H-imidazol-2-yl)benzamide co-treated with FGF2 protein] results in decreased expression of RPL34 protein (PMID 37664457)
- [the compound co-treated with 4-(5-benzo(1,3)dioxol-5-yl-4-pyridin-2-yl-1H-imidazol-2-yl)benzamide co-treated with FGF2 protein] results in decreased expression of RPL35A protein (PMID 37664457)
- [the compound co-treated with 4-(5-benzo(1,3)dioxol-5-yl-4-pyridin-2-yl-1H-imidazol-2-yl)benzamide co-treated with FGF2 protein] results in decreased expression of RPL35 protein (PMID 37664457)
- [the compound co-treated with 4-(5-benzo(1,3)dioxol-5-yl-4-pyridin-2-yl-1H-imidazol-2-yl)benzamide co-treated with FGF2 protein] results in decreased expression of RPL36 protein (PMID 37664457)
- [the compound co-treated with 4-(5-benzo(1,3)dioxol-5-yl-4-pyridin-2-yl-1H-imidazol-2-yl)benzamide co-treated with FGF2 protein] results in decreased expression of RPL38 protein (PMID 37664457)
- [the compound co-treated with 4-(5-benzo(1,3)dioxol-5-yl-4-pyridin-2-yl-1H-imidazol-2-yl)benzamide co-treated with FGF2 protein] results in decreased expression of RPL4 protein (PMID 37664457)
- [the compound co-treated with 4-(5-benzo(1,3)dioxol-5-yl-4-pyridin-2-yl-1H-imidazol-2-yl)benzamide co-treated with FGF2 protein] results in decreased expression of RPL5 protein (PMID 37664457)
- [the compound co-treated with 4-(5-benzo(1,3)dioxol-5-yl-4-pyridin-2-yl-1H-imidazol-2-yl)benzamide co-treated with FGF2 protein] results in decreased expression of RPL6 protein (PMID 37664457)
- [the compound co-treated with 4-(5-benzo(1,3)dioxol-5-yl-4-pyridin-2-yl-1H-imidazol-2-yl)benzamide co-treated with FGF2 protein] results in decreased expression of RPL7A protein (PMID 37664457)
- [the compound co-treated with 4-(5-benzo(1,3)dioxol-5-yl-4-pyridin-2-yl-1H-imidazol-2-yl)benzamide co-treated with FGF2 protein] results in decreased expression of RPL7 protein (PMID 37664457)
- [the compound co-treated with 4-(5-benzo(1,3)dioxol-5-yl-4-pyridin-2-yl-1H-imidazol-2-yl)benzamide co-treated with FGF2 protein] results in decreased expression of RPL8 protein (PMID 37664457)
- [the compound co-treated with 4-(5-benzo(1,3)dioxol-5-yl-4-pyridin-2-yl-1H-imidazol-2-yl)benzamide co-treated with FGF2 protein] results in decreased expression of RPL9 protein (PMID 37664457)
- [the compound co-treated with 4-(5-benzo(1,3)dioxol-5-yl-4-pyridin-2-yl-1H-imidazol-2-yl)benzamide co-treated with FGF2 protein] results in decreased expression of RPLP1 protein (PMID 37664457)
- [the compound co-treated with 4-(5-benzo(1,3)dioxol-5-yl-4-pyridin-2-yl-1H-imidazol-2-yl)benzamide co-treated with FGF2 protein] results in decreased expression of RPLP2 protein (PMID 37664457)
- [the compound co-treated with 4-(5-benzo(1,3)dioxol-5-yl-4-pyridin-2-yl-1H-imidazol-2-yl)benzamide co-treated with FGF2 protein] results in decreased expression of RPS11 protein (PMID 37664457)
- [the compound co-treated with 4-(5-benzo(1,3)dioxol-5-yl-4-pyridin-2-yl-1H-imidazol-2-yl)benzamide co-treated with FGF2 protein] results in decreased expression of RPS12 protein (PMID 37664457)
- [the compound co-treated with 4-(5-benzo(1,3)dioxol-5-yl-4-pyridin-2-yl-1H-imidazol-2-yl)benzamide co-treated with FGF2 protein] results in decreased expression of RPS13 protein (PMID 37664457)
- [the compound co-treated with 4-(5-benzo(1,3)dioxol-5-yl-4-pyridin-2-yl-1H-imidazol-2-yl)benzamide co-treated with FGF2 protein] results in decreased expression of RPS14 protein (PMID 37664457)
- [the compound co-treated with 4-(5-benzo(1,3)dioxol-5-yl-4-pyridin-2-yl-1H-imidazol-2-yl)benzamide co-treated with FGF2 protein] results in decreased expression of RPS15A protein (PMID 37664457)
- [the compound co-treated with 4-(5-benzo(1,3)dioxol-5-yl-4-pyridin-2-yl-1H-imidazol-2-yl)benzamide co-treated with FGF2 protein] results in decreased expression of RPS15 protein (PMID 37664457)
- [the compound co-treated with 4-(5-benzo(1,3)dioxol-5-yl-4-pyridin-2-yl-1H-imidazol-2-yl)benzamide co-treated with FGF2 protein] results in decreased expression of RPS16 protein (PMID 37664457)
- [the compound co-treated with 4-(5-benzo(1,3)dioxol-5-yl-4-pyridin-2-yl-1H-imidazol-2-yl)benzamide co-treated with FGF2 protein] results in decreased expression of RPS17 protein (PMID 37664457)
- [the compound co-treated with 4-(5-benzo(1,3)dioxol-5-yl-4-pyridin-2-yl-1H-imidazol-2-yl)benzamide co-treated with FGF2 protein] results in decreased expression of RPS18 protein (PMID 37664457)
- [the compound co-treated with 4-(5-benzo(1,3)dioxol-5-yl-4-pyridin-2-yl-1H-imidazol-2-yl)benzamide co-treated with FGF2 protein] results in decreased expression of RPS19 protein (PMID 37664457)
- [the compound co-treated with 4-(5-benzo(1,3)dioxol-5-yl-4-pyridin-2-yl-1H-imidazol-2-yl)benzamide co-treated with FGF2 protein] results in decreased expression of RPS20 protein (PMID 37664457)
- [the compound co-treated with 4-(5-benzo(1,3)dioxol-5-yl-4-pyridin-2-yl-1H-imidazol-2-yl)benzamide co-treated with FGF2 protein] results in decreased expression of RPS21 protein (PMID 37664457)
- [the compound co-treated with 4-(5-benzo(1,3)dioxol-5-yl-4-pyridin-2-yl-1H-imidazol-2-yl)benzamide co-treated with FGF2 protein] results in decreased expression of RPS23 protein (PMID 37664457)
- [the compound co-treated with 4-(5-benzo(1,3)dioxol-5-yl-4-pyridin-2-yl-1H-imidazol-2-yl)benzamide co-treated with FGF2 protein] results in decreased expression of RPS24 protein (PMID 37664457)
- [the compound co-treated with 4-(5-benzo(1,3)dioxol-5-yl-4-pyridin-2-yl-1H-imidazol-2-yl)benzamide co-treated with FGF2 protein] results in decreased expression of RPS25 protein (PMID 37664457)
- [the compound co-treated with 4-(5-benzo(1,3)dioxol-5-yl-4-pyridin-2-yl-1H-imidazol-2-yl)benzamide co-treated with FGF2 protein] results in decreased expression of RPS27 protein (PMID 37664457)
- [the compound co-treated with 4-(5-benzo(1,3)dioxol-5-yl-4-pyridin-2-yl-1H-imidazol-2-yl)benzamide co-treated with FGF2 protein] results in decreased expression of RPS28 protein (PMID 37664457)
- [the compound co-treated with 4-(5-benzo(1,3)dioxol-5-yl-4-pyridin-2-yl-1H-imidazol-2-yl)benzamide co-treated with FGF2 protein] results in decreased expression of RPS29 protein (PMID 37664457)
- [the compound co-treated with 4-(5-benzo(1,3)dioxol-5-yl-4-pyridin-2-yl-1H-imidazol-2-yl)benzamide co-treated with FGF2 protein] results in decreased expression of RPS2 protein (PMID 37664457)
- [the compound co-treated with 4-(5-benzo(1,3)dioxol-5-yl-4-pyridin-2-yl-1H-imidazol-2-yl)benzamide co-treated with FGF2 protein] results in decreased expression of RPS3A protein (PMID 37664457)
- [the compound co-treated with 4-(5-benzo(1,3)dioxol-5-yl-4-pyridin-2-yl-1H-imidazol-2-yl)benzamide co-treated with FGF2 protein] results in decreased expression of RPS3 protein (PMID 37664457)
- [the compound co-treated with 4-(5-benzo(1,3)dioxol-5-yl-4-pyridin-2-yl-1H-imidazol-2-yl)benzamide co-treated with FGF2 protein] results in decreased expression of RPS4X protein (PMID 37664457)
- [the compound co-treated with 4-(5-benzo(1,3)dioxol-5-yl-4-pyridin-2-yl-1H-imidazol-2-yl)benzamide co-treated with FGF2 protein] results in decreased expression of RPS5 protein (PMID 37664457)
- [the compound co-treated with 4-(5-benzo(1,3)dioxol-5-yl-4-pyridin-2-yl-1H-imidazol-2-yl)benzamide co-treated with FGF2 protein] results in decreased expression of RPS6 protein (PMID 37664457)
- [the compound co-treated with 4-(5-benzo(1,3)dioxol-5-yl-4-pyridin-2-yl-1H-imidazol-2-yl)benzamide co-treated with FGF2 protein] results in decreased expression of RPS7 protein (PMID 37664457)
- [the compound co-treated with 4-(5-benzo(1,3)dioxol-5-yl-4-pyridin-2-yl-1H-imidazol-2-yl)benzamide co-treated with FGF2 protein] results in decreased expression of RPS8 protein (PMID 37664457)
- [the compound co-treated with 4-(5-benzo(1,3)dioxol-5-yl-4-pyridin-2-yl-1H-imidazol-2-yl)benzamide co-treated with FGF2 protein] results in decreased expression of RPS9 protein (PMID 37664457)
- [the compound co-treated with 4-(5-benzo(1,3)dioxol-5-yl-4-pyridin-2-yl-1H-imidazol-2-yl)benzamide co-treated with FGF2 protein] results in decreased expression of RPSA protein (PMID 37664457)
- [the compound co-treated with 4-(5-benzo(1,3)dioxol-5-yl-4-pyridin-2-yl-1H-imidazol-2-yl)benzamide co-treated with FGF2 protein] results in decreased expression of RRAS2 protein (PMID 37664457)
- [the compound co-treated with 4-(5-benzo(1,3)dioxol-5-yl-4-pyridin-2-yl-1H-imidazol-2-yl)benzamide co-treated with FGF2 protein] results in decreased expression of RRM2 protein (PMID 37664457)
- [the compound co-treated with 4-(5-benzo(1,3)dioxol-5-yl-4-pyridin-2-yl-1H-imidazol-2-yl)benzamide co-treated with FGF2 protein] results in decreased expression of RRP15 protein (PMID 37664457)
- [the compound co-treated with 4-(5-benzo(1,3)dioxol-5-yl-4-pyridin-2-yl-1H-imidazol-2-yl)benzamide co-treated with FGF2 protein] results in decreased expression of RRP1B protein (PMID 37664457)
- [the compound co-treated with 4-(5-benzo(1,3)dioxol-5-yl-4-pyridin-2-yl-1H-imidazol-2-yl)benzamide co-treated with FGF2 protein] results in decreased expression of RRP9 protein (PMID 37664457)
- [the compound co-treated with 4-(5-benzo(1,3)dioxol-5-yl-4-pyridin-2-yl-1H-imidazol-2-yl)benzamide co-treated with FGF2 protein] results in decreased expression of RRS1 protein (PMID 37664457)
- [the compound co-treated with 4-(5-benzo(1,3)dioxol-5-yl-4-pyridin-2-yl-1H-imidazol-2-yl)benzamide co-treated with FGF2 protein] results in decreased expression of RSL1D1 protein (PMID 37664457)
- [the compound co-treated with 4-(5-benzo(1,3)dioxol-5-yl-4-pyridin-2-yl-1H-imidazol-2-yl)benzamide co-treated with FGF2 protein] results in decreased expression of RTTN protein (PMID 37664457)
- [the compound co-treated with 4-(5-benzo(1,3)dioxol-5-yl-4-pyridin-2-yl-1H-imidazol-2-yl)benzamide co-treated with FGF2 protein] results in decreased expression of S100A10 protein (PMID 37664457)
- [the compound co-treated with 4-(5-benzo(1,3)dioxol-5-yl-4-pyridin-2-yl-1H-imidazol-2-yl)benzamide co-treated with FGF2 protein] results in decreased expression of S100A11 protein (PMID 37664457)
- [the compound co-treated with 4-(5-benzo(1,3)dioxol-5-yl-4-pyridin-2-yl-1H-imidazol-2-yl)benzamide co-treated with FGF2 protein] results in decreased expression of SACM1L protein (PMID 37664457)
- [the compound co-treated with 4-(5-benzo(1,3)dioxol-5-yl-4-pyridin-2-yl-1H-imidazol-2-yl)benzamide co-treated with FGF2 protein] results in decreased expression of SAFB2 protein (PMID 37664457)
- [the compound co-treated with 4-(5-benzo(1,3)dioxol-5-yl-4-pyridin-2-yl-1H-imidazol-2-yl)benzamide co-treated with FGF2 protein] results in decreased expression of SALL2 protein (PMID 37664457)
- [the compound co-treated with 4-(5-benzo(1,3)dioxol-5-yl-4-pyridin-2-yl-1H-imidazol-2-yl)benzamide co-treated with FGF2 protein] results in decreased expression of SALL4 protein (PMID 37664457)
- [the compound co-treated with 4-(5-benzo(1,3)dioxol-5-yl-4-pyridin-2-yl-1H-imidazol-2-yl)benzamide co-treated with FGF2 protein] results in decreased expression of SARS2 protein (PMID 37664457)
- [the compound co-treated with 4-(5-benzo(1,3)dioxol-5-yl-4-pyridin-2-yl-1H-imidazol-2-yl)benzamide co-treated with FGF2 protein] results in decreased expression of SCAMP3 protein (PMID 37664457)
- [the compound co-treated with 4-(5-benzo(1,3)dioxol-5-yl-4-pyridin-2-yl-1H-imidazol-2-yl)benzamide co-treated with FGF2 protein] results in decreased expression of SEC23B protein (PMID 37664457)
- [the compound co-treated with 4-(5-benzo(1,3)dioxol-5-yl-4-pyridin-2-yl-1H-imidazol-2-yl)benzamide co-treated with FGF2 protein] results in decreased expression of SEC61B protein (PMID 37664457)
- [the compound co-treated with 4-(5-benzo(1,3)dioxol-5-yl-4-pyridin-2-yl-1H-imidazol-2-yl)benzamide co-treated with FGF2 protein] results in decreased expression of SEPHS1 protein (PMID 37664457)
- [the compound co-treated with 4-(5-benzo(1,3)dioxol-5-yl-4-pyridin-2-yl-1H-imidazol-2-yl)benzamide co-treated with FGF2 protein] results in decreased expression of SEPTIN10 protein (PMID 37664457)
- [the compound co-treated with 4-(5-benzo(1,3)dioxol-5-yl-4-pyridin-2-yl-1H-imidazol-2-yl)benzamide co-treated with FGF2 protein] results in decreased expression of SERBP1 protein (PMID 37664457)
- [the compound co-treated with 4-(5-benzo(1,3)dioxol-5-yl-4-pyridin-2-yl-1H-imidazol-2-yl)benzamide co-treated with FGF2 protein] results in decreased expression of SERPINB9 protein (PMID 37664457)
- [the compound co-treated with 4-(5-benzo(1,3)dioxol-5-yl-4-pyridin-2-yl-1H-imidazol-2-yl)benzamide co-treated with FGF2 protein] results in decreased expression of SERPINH1 protein (PMID 37664457)
- [the compound co-treated with 4-(5-benzo(1,3)dioxol-5-yl-4-pyridin-2-yl-1H-imidazol-2-yl)benzamide co-treated with FGF2 protein] results in decreased expression of SHMT2 protein (PMID 37664457)
- [the compound co-treated with 4-(5-benzo(1,3)dioxol-5-yl-4-pyridin-2-yl-1H-imidazol-2-yl)benzamide co-treated with FGF2 protein] results in decreased expression of SIRT1 protein (PMID 37664457)
- [the compound co-treated with 4-(5-benzo(1,3)dioxol-5-yl-4-pyridin-2-yl-1H-imidazol-2-yl)benzamide co-treated with FGF2 protein] results in decreased expression of SLC16A1 protein (PMID 37664457)
- [the compound co-treated with 4-(5-benzo(1,3)dioxol-5-yl-4-pyridin-2-yl-1H-imidazol-2-yl)benzamide co-treated with FGF2 protein] results in decreased expression of SLC1A5 protein (PMID 37664457)
- [the compound co-treated with 4-(5-benzo(1,3)dioxol-5-yl-4-pyridin-2-yl-1H-imidazol-2-yl)benzamide co-treated with FGF2 protein] results in decreased expression of SLC25A4 protein (PMID 37664457)
- [the compound co-treated with 4-(5-benzo(1,3)dioxol-5-yl-4-pyridin-2-yl-1H-imidazol-2-yl)benzamide co-treated with FGF2 protein] results in decreased expression of SLC25A6 protein (PMID 37664457)
- [the compound co-treated with 4-(5-benzo(1,3)dioxol-5-yl-4-pyridin-2-yl-1H-imidazol-2-yl)benzamide co-treated with FGF2 protein] results in decreased expression of SLC2A1 protein (PMID 37664457)
- [the compound co-treated with 4-(5-benzo(1,3)dioxol-5-yl-4-pyridin-2-yl-1H-imidazol-2-yl)benzamide co-treated with FGF2 protein] results in decreased expression of SLC38A2 protein (PMID 37664457)
- [the compound co-treated with 4-(5-benzo(1,3)dioxol-5-yl-4-pyridin-2-yl-1H-imidazol-2-yl)benzamide co-treated with FGF2 protein] results in decreased expression of SLC3A2 protein (PMID 37664457)
- [the compound co-treated with 4-(5-benzo(1,3)dioxol-5-yl-4-pyridin-2-yl-1H-imidazol-2-yl)benzamide co-treated with FGF2 protein] results in decreased expression of SLC5A6 protein (PMID 37664457)
- [the compound co-treated with 4-(5-benzo(1,3)dioxol-5-yl-4-pyridin-2-yl-1H-imidazol-2-yl)benzamide co-treated with FGF2 protein] results in decreased expression of SLC7A3 protein (PMID 37664457)
- [the compound co-treated with 4-(5-benzo(1,3)dioxol-5-yl-4-pyridin-2-yl-1H-imidazol-2-yl)benzamide co-treated with FGF2 protein] results in decreased expression of SLIRP protein (PMID 37664457)
- [the compound co-treated with 4-(5-benzo(1,3)dioxol-5-yl-4-pyridin-2-yl-1H-imidazol-2-yl)benzamide co-treated with FGF2 protein] results in decreased expression of SLTM protein (PMID 37664457)
- [the compound co-treated with 4-(5-benzo(1,3)dioxol-5-yl-4-pyridin-2-yl-1H-imidazol-2-yl)benzamide co-treated with FGF2 protein] results in decreased expression of SNAP23 protein (PMID 37664457)
- [the compound co-treated with 4-(5-benzo(1,3)dioxol-5-yl-4-pyridin-2-yl-1H-imidazol-2-yl)benzamide co-treated with FGF2 protein] results in decreased expression of SND1 protein (PMID 37664457)
- [the compound co-treated with 4-(5-benzo(1,3)dioxol-5-yl-4-pyridin-2-yl-1H-imidazol-2-yl)benzamide co-treated with FGF2 protein] results in decreased expression of SNRPD1 protein (PMID 37664457)
- [the compound co-treated with 4-(5-benzo(1,3)dioxol-5-yl-4-pyridin-2-yl-1H-imidazol-2-yl)benzamide co-treated with FGF2 protein] results in decreased expression of SNU13 protein (PMID 37664457)
- [the compound co-treated with 4-(5-benzo(1,3)dioxol-5-yl-4-pyridin-2-yl-1H-imidazol-2-yl)benzamide co-treated with FGF2 protein] results in decreased expression of SPART protein (PMID 37664457)
- [the compound co-treated with 4-(5-benzo(1,3)dioxol-5-yl-4-pyridin-2-yl-1H-imidazol-2-yl)benzamide co-treated with FGF2 protein] results in decreased expression of SPATS2L protein (PMID 37664457)
- [the compound co-treated with 4-(5-benzo(1,3)dioxol-5-yl-4-pyridin-2-yl-1H-imidazol-2-yl)benzamide co-treated with FGF2 protein] results in decreased expression of SPINT1 protein (PMID 37664457)
- [the compound co-treated with 4-(5-benzo(1,3)dioxol-5-yl-4-pyridin-2-yl-1H-imidazol-2-yl)benzamide co-treated with FGF2 protein] results in decreased expression of SPTAN1 protein (PMID 37664457)
- [the compound co-treated with 4-(5-benzo(1,3)dioxol-5-yl-4-pyridin-2-yl-1H-imidazol-2-yl)benzamide co-treated with FGF2 protein] results in decreased expression of SPTBN1 protein (PMID 37664457)
- [the compound co-treated with 4-(5-benzo(1,3)dioxol-5-yl-4-pyridin-2-yl-1H-imidazol-2-yl)benzamide co-treated with FGF2 protein] results in decreased expression of SSR1 protein (PMID 37664457)
- [the compound co-treated with 4-(5-benzo(1,3)dioxol-5-yl-4-pyridin-2-yl-1H-imidazol-2-yl)benzamide co-treated with FGF2 protein] results in decreased expression of SSR4 protein (PMID 37664457)
- [the compound co-treated with 4-(5-benzo(1,3)dioxol-5-yl-4-pyridin-2-yl-1H-imidazol-2-yl)benzamide co-treated with FGF2 protein] results in decreased expression of STAT3 protein (PMID 37664457)
- [the compound co-treated with 4-(5-benzo(1,3)dioxol-5-yl-4-pyridin-2-yl-1H-imidazol-2-yl)benzamide co-treated with FGF2 protein] results in decreased expression of STAU1 protein (PMID 37664457)
- [the compound co-treated with 4-(5-benzo(1,3)dioxol-5-yl-4-pyridin-2-yl-1H-imidazol-2-yl)benzamide co-treated with FGF2 protein] results in decreased expression of STK26 protein (PMID 37664457)
- [the compound co-treated with 4-(5-benzo(1,3)dioxol-5-yl-4-pyridin-2-yl-1H-imidazol-2-yl)benzamide co-treated with FGF2 protein] results in decreased expression of TACC3 protein (PMID 37664457)
- [the compound co-treated with 4-(5-benzo(1,3)dioxol-5-yl-4-pyridin-2-yl-1H-imidazol-2-yl)benzamide co-treated with FGF2 protein] results in decreased expression of TAGLN2 protein (PMID 37664457)
- [the compound co-treated with 4-(5-benzo(1,3)dioxol-5-yl-4-pyridin-2-yl-1H-imidazol-2-yl)benzamide co-treated with FGF2 protein] results in decreased expression of TAGLN protein (PMID 37664457)
- [the compound co-treated with 4-(5-benzo(1,3)dioxol-5-yl-4-pyridin-2-yl-1H-imidazol-2-yl)benzamide co-treated with FGF2 protein] results in decreased expression of TALDO1 protein (PMID 37664457)
- [the compound co-treated with 4-(5-benzo(1,3)dioxol-5-yl-4-pyridin-2-yl-1H-imidazol-2-yl)benzamide co-treated with FGF2 protein] results in decreased expression of TARS1 protein (PMID 37664457)
- [the compound co-treated with 4-(5-benzo(1,3)dioxol-5-yl-4-pyridin-2-yl-1H-imidazol-2-yl)benzamide co-treated with FGF2 protein] results in decreased expression of TBCA protein (PMID 37664457)
- [the compound co-treated with 4-(5-benzo(1,3)dioxol-5-yl-4-pyridin-2-yl-1H-imidazol-2-yl)benzamide co-treated with FGF2 protein] results in decreased expression of TBRG4 protein (PMID 37664457)
- [the compound co-treated with 4-(5-benzo(1,3)dioxol-5-yl-4-pyridin-2-yl-1H-imidazol-2-yl)benzamide co-treated with FGF2 protein] results in decreased expression of TCOF1 protein (PMID 37664457)
- [the compound co-treated with 4-(5-benzo(1,3)dioxol-5-yl-4-pyridin-2-yl-1H-imidazol-2-yl)benzamide co-treated with FGF2 protein] results in decreased expression of TEX10 protein (PMID 37664457)
- [the compound co-treated with 4-(5-benzo(1,3)dioxol-5-yl-4-pyridin-2-yl-1H-imidazol-2-yl)benzamide co-treated with FGF2 protein] results in decreased expression of TFAM protein (PMID 37664457)
- [the compound co-treated with 4-(5-benzo(1,3)dioxol-5-yl-4-pyridin-2-yl-1H-imidazol-2-yl)benzamide co-treated with FGF2 protein] results in decreased expression of THOC1 protein (PMID 37664457)
- [the compound co-treated with 4-(5-benzo(1,3)dioxol-5-yl-4-pyridin-2-yl-1H-imidazol-2-yl)benzamide co-treated with FGF2 protein] results in decreased expression of TIAL1 protein (PMID 37664457)
- [the compound co-treated with 4-(5-benzo(1,3)dioxol-5-yl-4-pyridin-2-yl-1H-imidazol-2-yl)benzamide co-treated with FGF2 protein] results in decreased expression of TIMM13 protein (PMID 37664457)
- [the compound co-treated with 4-(5-benzo(1,3)dioxol-5-yl-4-pyridin-2-yl-1H-imidazol-2-yl)benzamide co-treated with FGF2 protein] results in decreased expression of TIMM44 protein (PMID 37664457)
- [the compound co-treated with 4-(5-benzo(1,3)dioxol-5-yl-4-pyridin-2-yl-1H-imidazol-2-yl)benzamide co-treated with FGF2 protein] results in decreased expression of TIMM50 protein (PMID 37664457)
- [the compound co-treated with 4-(5-benzo(1,3)dioxol-5-yl-4-pyridin-2-yl-1H-imidazol-2-yl)benzamide co-treated with FGF2 protein] results in decreased expression of TIMM8A protein (PMID 37664457)

Compound: LDN 193189 (MeSH C554430)
